Pathway figure: Hedgehog signal pathway
Paper: Basal Cell Carcinoma—Treatments for the Commonest Skin Cancer. Carola Berking, et al. Dtsch Arztebl Int. 2014 May;111(22):389-395. PMC4078227, F2
Automatic matches of the figure's words to Homo sapiens gene names (unchecked): SHH, SMO, SUFU, GLI3, GLI2

Caption: Hedgehog signal pathway. While the hedgehog signal pathway is important in embryogenesis, it is usually inactivated in adult cells. The figure shows mutations (red border) which can lead to the activation of the hedgehog pathway in a basal cell carcinoma and inhibitors (gray border) which can block the pathway. PTCH, patched; SMO, smoothened; SHH, sonic hedgehog; SUFU, suppressor of fused; Gli, Gli transcription factors (modified from [27])
